Organism: Shewanella amazonensis SB2B
Source: RegPrecise 3
Regulator type: RNA regulatory element
Size: 2 genes in 2 operons
Method: comparative genomics reconstruction; positions are relative to the first gene's start codon

Regulated operons:
Operon COG2119
  Element: CCTCACTTTCGGGGG... at -190 (score 55.5)
  COG2119 (Sama_2940): Predicted memrane protein, COG2119
Operon ykoY
  Element: TAAGCACCAACAAGG... at -181 (score 62.7)
  ykoY (Sama_0510): Membrane protein TerC, possibly involved in tellurium resistance

Regulon: yybP-ykoY regulon
Regulator family: RF00080
Regulog: yybP-ykoY - Shewanellaceae
